MNXR161326: Phospholipid: diacylglycerol acyltransferase (16:1(9Z)/20:5(5Z,8Z,11Z,14Z,17Z)/18:1(9Z))

Reaction: 1,2-Diacyl-sn-glycerol(16:1(9Z)/20:5(5Z,8Z,11Z,14Z,17Z)) (MNXM1091529) + Phosphatidylcholine(16:1(9Z)/18:1(9Z)) (MNXM1093736) = 1-16:1(9Z)-2-lysophosphatidylcholine (MNXM1091650) + Triacylglycerol (16:1(9Z)/20:5(5Z,8Z,11Z,14Z,17Z)/18:1(9Z)) (MNXM1094206)
Not balanced or not checked.
Compounds:
- 1,2-Diacyl-sn-glycerol(16:1(9Z)/20:5(5Z,8Z,11Z,14Z,17Z)) (MNXM1091529; biggM:12dgr1619Z205n3)
- Phosphatidylcholine(16:1(9Z)/18:1(9Z)) (MNXM1093736; biggM:pc1619Z1819Z)
- 1-16:1(9Z)-2-lysophosphatidylcholine (MNXM1091650; biggM:1agpc161)
- Triacylglycerol (16:1(9Z)/20:5(5Z,8Z,11Z,14Z,17Z)/18:1(9Z)) (MNXM1094206; biggM:tag1619Z205n31819Z)

The same reaction in each source database:
- BiGG PLDAGAT_HDE_EPA_OLE_PC_3_c (Phospholipid: diacylglycerol acyltransferase (16:1(9Z)/20:5(5Z,8Z,11Z,14Z,17Z)/18:1(9Z))): 1-16:1(9Z)-2-lysophosphatidylcholine + Triacylglycerol (16:1(9Z)/20:5(5Z,8Z,11Z,14Z,17Z)/18:1(9Z)) = 1,2-Diacyl-sn-glycerol(16:1(9Z)/20:5(5Z,8Z,11Z,14Z,17Z)) + Phosphatidylcholine(16:1(9Z)/18:1(9Z))
